Relations of Homo sapiens PRPH in Comparative Toxicogenomics Database, through Pathway Commons

PRPH is affected by 5-aza-2'-deoxycytidine [PMID 23300844]; Arsenic [PMID 32525701]; Copper [PMID 20971185]; aldehyde [PMID 25014914]; aristolochic acid A [PMID 33212167]; arsenite(3-) [PMID 23974009]; atrazine [PMID 22378314]; bis(2-ethylhexyl) phthalate [PMID 31163220]; bisphenol A [PMID 34186270]; butanal [PMID 26079696]; caffeine [PMID 31195006]; cannabidiol [PMID 33244087]; cisplatin [PMID 23300844]; cyclosporin A [PMID 25562108]; cytarabine [PMID 21198554]; dimethyl sulfoxide [PMID 24834073]; iron dichloride [PMID 35984750]; ivermectin [PMID 32959892]; methylarsonous acid [PMID 24625837]; pentanal [PMID 26079696]; propanal [PMID 26079696]; silicon dioxide [PMID 25895662]; sodium arsenite [PMID 34032870, 37682722]; sulforaphane; sunitinib [PMID 31533062].
PRPH is affected by temozolomide [PMID 31758290]; thapsigargin [PMID 22378314]; triclosan [PMID 30510588]; tunicamycin [PMID 29453283]; valproic acid [PMID 15901671, 21427059, 23179753, 25979313, 27188386, 28001369].